Protein: TJP2 (tight junction protein 2)
Species: Homo sapiens
Database: PhosphoSitePlus regulatory sites
Protein type: Adaptor/scaffold; Motility/polarity/chemotaxis
UniProt: Q9UDY2

Modified sites with a known effect (3):
- K730 sumoylation: LLREAGFkRPVVLFG | function: protein stabilization; molecular association, regulation | protein binding: occludin (induced); ZO1 (induced) | note: stability of hZO-2 is regulated by K48 polyubiquitin and  K759, K997 ubiquitylation and K730 SUMOylation, mutations in ZO2 ubiquitylation and ylation sites disrupt the interaction with occludin and ZO1as well as tight junction (TJ) barrier function | PMID 36291162
- K759 ubiquitylation: PDWFQTAkTEPKDAG | function: protein stabilization; molecular association, regulation | protein binding: occludin (induced); ZO1 (induced) | note: stability of hZO-2 is regulated by K48 polyubiquitin and  K759, K997 ubiquitylation and K730 SUMOylation, mutations in ZO2 ubiquitylation and ylation sites disrupt the interaction with occludin and ZO1as well as tight junction (TJ) barrier function | PMID 36291162
- K992 ubiquitylation: NSPPPAFkPEPPKAK | function: protein stabilization; molecular association, regulation | protein binding: occludin (induced); ZO1 (induced) | note: stability of hZO-2 is regulated by K48 polyubiquitin and  K759, K997 ubiquitylation and K730 SUMOylation, mutations in ZO2 ubiquitylation and ylation sites disrupt the interaction with occludin and ZO1as well as tight junction (TJ) barrier function | PMID 36291162
